modulator of FtsH protease HflC
KEGG ortholog K04087
Symbol: hflC

## Functional classification
- KEGG Orthology (KO) > Brite Hierarchies > Protein families: metabolism > Peptidases and inhibitors
- Peptidases and inhibitors > Peptidase inhibitors > Family I87

## Genes in model organisms
- Escherichia coli K-12 MG1655: hflC
- Pseudomonas aeruginosa PAO1: PA2438, hflC

## Cross-references
- COG: COG0330
- TC: 8.A.21.1.4

## References
- Kihara A et al. A protease complex in the Escherichia coli plasma membrane: HflKC (HflA) forms a complex with FtsH (HflB), regulating its proteolytic activity against SecY. EMBO J 15:6122-31 (1996) PMID:8947034
